LPS lipid A biosynthesis in Francisella tularensis subsp. mediasiatica (strain FSC147)

Class: Bacterial outer membrane biogenesis

Member: Bifunctional protein GlmU, gene glmU (FTM_0542), UniProt B2SFB5, EC 2.7.7.23, 2.3.1.157
  alpha-D-glucosamine 1-phosphate + acetyl-CoA = N-acetyl-alpha-D-glucosamine 1-phosphate + CoA + H(+) [RHEA:13725]
  N-acetyl-alpha-D-glucosamine 1-phosphate + UTP + H(+) = UDP-N-acetyl-alpha-D-glucosamine + diphosphate [RHEA:13509]
  Cofactors: Mg(2+)
  Location: Cytoplasm
  Evidence for the pathway: by sequence model
Member: Lipid-A-disaccharide synthase, gene lpxB (FTM_0330), UniProt B2SFX3, EC 2.4.1.182
  a lipid X + a UDP-2-N,3-O-bis[(3R)-3-hydroxyacyl]-alpha-D-glucosamine = a lipid A disaccharide + UDP + H(+) [RHEA:67828]
  Function: Condensation of UDP-2,3-diacylglucosamine and 2,3-diacylglucosamine-1-phosphate to form lipid A disaccharide, a precursor of lipid A, a phosphorylated glycolipid that anchors the lipopolysaccharide to the outer membrane of the cell.
  Evidence for the pathway: by sequence model
